A compound

Properties
  Formula: C7H12N2O4
  Exact mass: 188.0797
  Mol weight: 188.18

Reactions
  Tabtoxinine-beta-lactam <=> this compound (R10894)

Pathways
  Monobactam biosynthesis (map00261)

Name of this compound: Tabtoxinine-delta-lactam
KEGG compound C20920

Cross-references
  PubChem: 254741383
  ChEBI: 133888
